Text mining of the figure suggests these Homo sapiens genes: LHX6, SFRP2, AXIN2, WNT10A, DSPP

Caption: Lhx6 labels a group of progenitor cells that contribute to the odontoblasts and dentin bridge in the furcation. In these progenitors, Lhx6 is critical for activating the canonical Wnt signaling pathway, which in turn is important for the differentiation of Lhx6+ progenitor cells into odontoblasts. One mechanism through which Lhx6 mediates the canonical Wnt signaling pathway is by inhibiting the expression of Wnt antagonist Sfrp2, thereby promoting the role of Wnt10a in inducing odontoblast differentiation. In the absence of Lhx6, the progenitors residing in the middle apical area (MAA) have significantly decreased canonical Wnt signaling activity, so they cannot differentiate into odontoblasts and form the dentin bridge. One important reason is that without Lhx6, the expression level of Sfrp2 in the MAA increases sharply, and the increased Sfrp2 antagonizes the induction by Wnt10a. The arrowhead indicates absence of furcation. Epi: epithelium.
Paper: Lhx6 regulates canonical Wnt signaling to control the fate of mesenchymal progenitor cells during mouse molar root patterning. Jinzhi He, et al. PLoS Genet. 2021 Feb;17(2):e1009320. PMC7920342, F8
Pathway figure: Schematic drawing of the role of Lhx6 in regulating root furcation development
